# LPP
Type: protein
Organism: Homo sapiens
Identifier: Q93052
Protein name: Lipoma-preferred partner

Curated causal relations that act on it:
ROCK1 (Rho-associated protein kinase 1) increases the expression of LPP by transcriptional regulation (indirect).
  Evidence (PMID 22886954; Homo sapiens, muscle, smooth muscle): Inactivation of rho kinase (rok) with rok inhibitors significantly inhibited lpp mrna expression

ROCK2 (Rho-associated protein kinase 2) increases the expression of LPP by transcriptional regulation (indirect).
  Evidence (PMID 22886954; Homo sapiens): Inactivation of rho kinase (rok) with rok inhibitors significantly inhibited lpp mrna expression

TGFB1 (Transforming growth factor beta-1 proprotein) increases the expression of LPP by transcriptional regulation (indirect).
  Evidence (PMID 22886954; Homo sapiens, muscle, smooth muscle): Tgf-_1-induced lpp expression dependant on rho kinase during differentiation and migration of bone marrow-derived smooth muscle progenitor cells